MNXR123755: reaction in the MetaNetX namespace

Reaction: lipoxin A4 = (5S,7E,9E,11Z,13E,15S)-15-hydroperoxy-5-hydroxyicosa-7,9,11,13-tetraenoate
Mass and charge balanced.
Compounds:
- lipoxin A4 (MNXM12129; chebi:67026), C20H31O5, charge -1, SMILES CCCCC[C@H](O)/C=C/C=C\C=C\C=C\[C@@H](O)[C@@H](O)CCCC(=O)[O-]
- (5S,7E,9E,11Z,13E,15S)-15-hydroperoxy-5-hydroxyicosa-7,9,11,13-tetraenoate (MNXM819441; metacycM:CPD-22257), C20H31O5, charge -1, SMILES CCCCC[C@@H](/C=C/C=C\C=C\C=C\C[C@@H](O)CCCC(=O)[O-])OO

The same reaction in each source database:
- MetaCyc RXN66-486: (5S,7E,9E,11Z,13E,15S)-15-hydroperoxy-5-hydroxyicosa-7,9,11,13-tetraenoate => lipoxin A4
